CASP1: pathway-derived functional interactions
Reactome functional interaction network. Organism: Homo sapiens.

- CASP1 acts on [activation, catalysis] IL18, IL1B.
- CASP1 acts on [activation] AAG1, EIF3A, EIF4A1, EIF4E, IL1R2, PTBP1, RHOA.
- CASP1 acts on and is inhibited (-) by [activation, inhibition] BIRC2, BIRC3, CASP3, XIAP.
- CASP1 acts on and is inhibited (-) by [catalysis, inhibition] GSDMD.
- CASP1 is acted on by [activation] CASP4, NFKB1, NFKB2, NLRP1, RELA.
- CASP1 is acted on by [catalysis] CTSG.
- CASP1 is acted on by [expression control] EP300, TP53.
- CASP1 is functionally linked, without direction, to [same complex, shared input] IL37, NLRC4, PYCARD.